Organism: Homo sapiens

Regulation collected from pathway and interaction resources:
AR (Androgen receptor) regulates transcription of [this gene product] [HTRIdb; PMID 20610535]
E2F1 (Transcription factor E2F1) regulates transcription of [this gene product] [JASPAR, PAZAR, DoRothEA confidence C; PMID 21310950]
SMARCA4 (SWI/SNF-related matrix-associated actin-dependent regulator of chromatin subfamily A member 4) regulates transcription of [this gene product] [PAZAR; PMID 19505939]
STAT6 (Signal transducer and activator of transcription 6) regulates transcription of [this gene product] [PAZAR; PMID 21828071]
Binding partners, no direction known: COPS6 [HPRD, SPIKE; PMID 16169070, 17145710]; EEF1G [HPRD, SPIKE; PMID 16169070, 17145710]; GOLM1 [HPRD, SPIKE; PMID 16169070, 17145710]; IKZF1 [HuRI, IntAct; PMID 25416956, 31515488]; KAT5 [HPRD, SPIKE; PMID 16169070, 17145710]; PDIK1L [HINT, HuRI, IntAct; PMID 32707033, 33961781, 25416956, 32296183]

Intercellular roles and location: intracellular

Target: C1orf174
Identifier: Q8IYL3
Protein name: UPF0688 protein C1orf174